One subsystem of Ankrah2021 - Genome scale metabolic model of Drosophila gut microbe Acetobacter tropicalis (BioModels MODEL2002040004), a genome-scale metabolic model of Acetobacter tropicalis: 5 reactions and 10 genes.

1. Hydroxypyruvate reductase (NADPH), EC 1.1.1.81
   H+ + Hydroxypyruvate + NADPH -> (R)-Glycerate + NADP+  (cytoplasm)
   Genes: AtDm6_0371

2. Glycerate kinase, EC 2.7.1.31
   ATP + (R)-Glycerate -> 3-Phospho-D-glycerate + ADP + H+  (cytoplasm)
   Genes: AtDm6_2214

3. Phosphoglycerate dehydrogenase, EC 1.1.1.95
   3-Phospho-D-glycerate + NAD+ -> 3-Phosphohydroxypyruvate + H+ + NADH  (cytoplasm)
   Genes: AtDm6_2790 or AtDm6_0371 or AtDm6_0609 or AtDm6_1098 or AtDm6_2999

4. Phosphoserine transaminase, EC 2.6.1.52
   3-Phosphohydroxypyruvate + L-Glutamate -> 2-Oxoglutarate + O-Phospho-L-serine  (cytoplasm)
   Genes: AtDm6_1158

5. Phosphoserine phosphatase (L-serine), EC 3.1.3.3
   H2O + O-Phospho-L-serine -> Phosphate + L-Serine  (cytoplasm)
   Genes: AtDm6_1105 or AtDm6_2060 or AtDm6_2067

Subsystem: Serine biosynthesis